Tenm1 (MGI:MGI:1345185)
Organism: Mus musculus
Type: Gene Ontology causal activity model

Annotated activities:
- Tenm1 has identical protein binding; input Tenm1 [physical interaction: PMID 12000766]
- Tenm1 has protein binding; input Tenm2 [physical interaction: PMID 12000766]
Other statements:
- Tenm1 (located in plasma membrane) [direct assay: PMID 10225957]